glycerol dehydrogenase (EC 1.1.1.6): catalytic mechanism

Glycerol dehydrogenase catalyses the NAD-dependent oxidation of glycerol to dihydroxyacetone (glycerone). This reaction allows microorganisms to utilise glycerol as a source of carbon under anaerobic conditions.
Reference protein: Glycerol dehydrogenase, gldA (Q9WYQ4) of Thermotoga maritima (strain ATCC 43589 / DSM 3109 / JCM 10099 / NBRC 100826 / MSB8)
Reaction: NAD(1-) (CHEBI:57540) + glycerol (CHEBI:17754) => hydron (CHEBI:15378) + NADH(2-) (CHEBI:57945) + dihydroxyacetone (CHEBI:16016)

Mechanism proposal 1 (rating 3 of 3): A bound water molecule (activated by His255) abstracts a proton from the zinc-boud hydroxyl group of the substrate. This eliminates a hydride ion that is transferred to NAD.
Step 1. Water deprotonates the zinc-activated hydroxyl group resulting in the elimination of a hydride ion onto NAD
Chemical components: bimolecular nucleophilic addition, bimolecular elimination, overall product formed, hydride transfer, overall reactant used, proton transfer
References: Glycerol dehydrogenase. structure, specificity, and mechanism of a family III polyol dehydrogenase. (PMID:11566129)

Catalytic residues:
- His255 (His255 in PDB 1kq3 chain A, CATH 1.20.1090.10): hydrogen bond acceptor, increase basicity
- Asp169 (Asp169 in PDB 1kq3 chain A, CATH 1.20.1090.10): metal ligand
- His252 (His252 in PDB 1kq3 chain A, CATH 1.20.1090.10): metal ligand
- His269 (His269 in PDB 1kq3 chain A, CATH 1.20.1090.10): metal ligand
